Curated chemical-gene interactions, Comparative Toxicogenomics Database
Organism: Drosophila melanogaster

The compound results in decreased expression of mRNA:
- mir-8 (PMID 27616325)

Compound: nonachlor (MeSH C001870)
